Peptidoglycan biosynthesis in Pseudomonas aeruginosa (strain UCBPP-PA14)

Class: Cell wall biogenesis

Member: Phospho-N-acetylmuramoyl-pentapeptide-transferase, gene mraY (PA14_57380), UniProt Q02H25, EC 2.7.8.13
  UDP-N-acetyl-alpha-D-muramoyl-L-alanyl-gamma-D-glutamyl-meso-2,6-diaminopimeloyl-D-alanyl-D-alanine + di-trans,octa-cis-undecaprenyl phosphate = di-trans,octa-cis-undecaprenyl diphospho-N-acetyl-alpha-D-muramoyl-L-alanyl-D-glutamyl-meso-2,6-diaminopimeloyl-D-alanyl-D-alanine + UMP [RHEA:28386]
  Cofactors: Mg(2+)
  Location: Cell inner membrane; Multi-pass membrane protein
  Function: Catalyzes the initial step of the lipid cycle reactions in the biosynthesis of the cell wall peptidoglycan: transfers peptidoglycan precursor phospho-MurNAc-pentapeptide from UDP-MurNAc-pentapeptide onto the lipid carrier undecaprenyl phosphate, yielding undecaprenyl-pyrophosphoryl-MurNAc-pentapeptide, known as lipid I.
  Evidence for the pathway: by sequence model
Member: UDP-N-acetylglucosamine 1-carboxyvinyltransferase, gene murA (PA14_57810), UniProt Q02GZ1, EC 2.5.1.7
  phosphoenolpyruvate + UDP-N-acetyl-alpha-D-glucosamine = UDP-N-acetyl-3-O-(1-carboxyvinyl)-alpha-D-glucosamine + phosphate [RHEA:18681]
  Location: Cytoplasm
  Evidence for the pathway: by sequence model
Member: UDP-N-acetylmuramate--L-alanine ligase, gene murC (PA14_57330), UniProt Q02H29, EC 6.3.2.8
  UDP-N-acetyl-alpha-D-muramate + L-alanine + ATP = UDP-N-acetyl-alpha-D-muramoyl-L-alanine + ADP + phosphate + H(+) [RHEA:23372]
  Location: Cytoplasm
  Function: Cell wall formation.
  Evidence for the pathway: by sequence model
Member: UDP-N-acetylglucosamine--N-acetylmuramyl-(pentapeptide) pyrophosphoryl-undecaprenol N-acetylglucosamine transferase, gene murG (PA14_57340), UniProt Q02H28, EC 2.4.1.227
  di-trans,octa-cis-undecaprenyl diphospho-N-acetyl-alpha-D-muramoyl-L-alanyl-D-glutamyl-meso-2,6-diaminopimeloyl-D-alanyl-D-alanine + UDP-N-acetyl-alpha-D-glucosamine = di-trans,octa-cis-undecaprenyl diphospho-[N-acetyl-alpha-D-glucosaminyl-(1->4)]-N-acetyl-alpha-D-muramoyl-L-alanyl-D-glutamyl-meso-2,6-diaminopimeloyl-D-alanyl-D-alanine + UDP + H(+) [RHEA:31227]
  Location: Cell inner membrane; Peripheral membrane protein; Cytoplasmic side
  Evidence for the pathway: by sequence model
Member: Glutamate racemase, gene murI (PA14_61660), UniProt Q02G12, EC 5.1.1.3
  L-glutamate = D-glutamate [RHEA:12813]
  Evidence for the pathway: by sequence model
